Reaction: H(+) + NADPH + cholest-4-en-3-one = NADP(+) + 5beta-cholestan-3-one
Mass and charge balanced.
Compounds:
- H(+) (MNXM1; mnx:PROTON), H, charge 1, SMILES [H+]
- NADPH (MNXM738702; chebi:57783), C21H26N7O17P3, charge -4, SMILES NC(=O)C1=CN([C@@H]2O[C@H](COP(=O)([O-])OP(=O)([O-])OC[C@H]3O[C@@H](N4C=NC5=C4N=CN=C5N)[C@H](OP(=O)([O-])[O-])[C@@H]3O)[C@@H](O)[C@H]2O)C=CC1
- cholest-4-en-3-one (MNXM973; chebi:16175), C27H44O, charge 0, SMILES CC(C)CCC[C@@H](C)[C@H]1CC[C@H]2[C@@H]3CCC4=CC(=O)CC[C@]4(C)[C@H]3CC[C@]12C
- NADP(+) (MNXM5; chebi:58349), C21H25N7O17P3, charge -3, SMILES NC(=O)C1=CC=C[N+]([C@@H]2O[C@H](COP(=O)([O-])OP(=O)([O-])OC[C@H]3O[C@@H](N4C=NC5=C4N=CN=C5N)[C@H](OP(=O)([O-])[O-])[C@@H]3O)[C@@H](O)[C@H]2O)=C1
- 5beta-cholestan-3-one (MNXM736155; chebi:16074), C27H46O, charge 0, SMILES CC(C)CCC[C@@H](C)[C@H]1CC[C@H]2[C@@H]3CC[C@@H]4CC(=O)CC[C@]4(C)[C@H]3CC[C@]12C

The same reaction in each source database:
- KEGG: 5beta-Cholestan-3-one + NADP+ <=> Cholest-4-en-3-one + NADPH + H+
- MetaCyc: 5beta-cholestan-3-one + NADP+ <= cholest-4-en-3-one + NADPH + H+
- Rhea: 5beta-cholestan-3-one + NADP(+) = cholest-4-en-3-one + NADPH + H(+)
- ModelSEED: NADP + Coprostan-3-one = NADPH + H+ + Cholestenone

Names: 5beta-cholestan-3-one:NADP+ 4,5-oxidoreductase; 5beta-Cholestan-3-one:NADP+ 4,5-oxidoreductase; 3-oxo-5beta-steroid:NADP+ delta4-oxidoreductase; 3-oxo-delta4-steroid 5beta-reductase; 4,5beta-dihydrocortisone:NADP+ delta4-oxidoreductase; 5beta-reductase; R02609; androstenedione 5beta-reductase; cholestenone 5beta-reductase; cortisone 5beta-reductase; cortisone beta-reductase; cortisone delta4-5beta-reductase; delta4-3-ketosteroid 5beta-reductase; delta4-3-oxosteroid 5beta-reductase; delta4-5beta-reductase; delta4-hydrogenase; steroid 5beta-reductase; testosterone 5beta-reductase; Delta(4)-3-oxosteroid 5beta-reductase
EC numbers: 1.3.1.3 (Delta(4)-3-oxosteroid 5beta-reductase)
Source identifiers: KEGG R02609, MetaCyc CHOLESTENONE-5-BETA-REDUCTASE-RXN, Rhea 11524, ModelSEED rxn01900
MetaNetX MNXR107613
